MNXR179249: Phospholipase A (phosphatidylethanolamine)

Reaction: 69 hexadecanoate (MNXM108) + 2 octadecanoate (MNXM236) + 13 tetradecanoate (MNXM314) + 2 acyl-glycerophosphoethanolamine (S. typhimurium) (MNXM491061) + 6 Octadecatetraenoic acid (n-C18:4) (MNXM588430) + 3 octadecenoate (MNXM65309) + 3 octadecynoic acid (MNXM65318) + 4 hexadecenoate (MNXM900) = 2 Phosphatidylethanolamine (S. typhimurium) (MNXM621617) + 100 H2O (WATER)
Not balanced or not checked.
Compounds:
- hexadecanoate (MNXM108; chebi:7896), C16H31O2, charge -1, SMILES CCCCCCCCCCCCCCCC(=O)[O-]
- octadecanoate (MNXM236; chebi:25629), C18H35O2, charge -1, SMILES CCCCCCCCCCCCCCCCCC(=O)[O-]
- tetradecanoate (MNXM314; chebi:30807), C14H27O2, charge -1, SMILES CCCCCCCCCCCCCC(=O)[O-]
- acyl-glycerophosphoethanolamine (S. typhimurium) (MNXM491061; seedM:cpd29707)
- Octadecatetraenoic acid (n-C18:4) (MNXM588430; seedM:cpd29719)
- octadecenoate (MNXM65309; chebi:78049), CO2*, charge -1, SMILES [*]C(=O)[O-]
- octadecynoic acid (MNXM65318; chebi:36034)
- hexadecenoate (MNXM900; seedM:cpd15237)
- Phosphatidylethanolamine (S. typhimurium) (MNXM621617; seedM:cpd29722)
- H2O (WATER; mnx:WATER), H2O, charge 0, SMILES [H]O[H]

The same reaction in each source database:
- ModelSEED rxn30518 (Phospholipase A (phosphatidylethanolamine); PLIPA2_ST2): H2O + 0.02 Phosphatidylethanolamine (S. typhimurium) = H+ + 0.69 Palmitate + 0.02 ocdca + 0.13 Myristic acid + 0.04 hexadecenoate + 0.03 octadecenoate + 0.03 octadecynoate + 0.02 acyl-glycerophosphoethanolamine (S. typhimurium) + 0.06 Octadecatetraenoic acid (n-C18:4)
